indolepyruvate decarboxylase
KEGG ortholog K04103
Symbol: ipdC
EC: 4.1.1.74

[Reactions catalysed]
Indolepyruvate <=> Indole-3-acetaldehyde + CO2 (R01974)

[Pathways]
Tryptophan metabolism (map00380)
Metabolic pathways (map01100)

[Functional classification]
Enzymes > 4. Lyases > 4.1  Carbon-carbon lyases > 4.1.1  Carboxy-lyases > 4.1.1.74  indolepyruvate decarboxylase

[Cross-references]
COG: COG3961
GO: 0047434

[References]
Koga J et al. Molecular cloning of the gene for indolepyruvate decarboxylase from Enterobacter cloacae. Mol Gen Genet 226:10-6 (1991) PMID:2034209
Costacurta A et al. Molecular cloning and sequence analysis of an Azospirillum brasilense indole-3-pyruvate decarboxylase gene. Mol Gen Genet 243:463-72 (1994) PMID:8202090
